Interleukin 6 trans-signaling increases prostaglandin E2 production in human granulosa cells
The interleukin 6 trans-signaling increases prostaglandin E2 production in human granulosa cells. Sai-Jiao Li, et al. Biol Reprod. 2021 Nov;105(5):1189-1204. PMC8599049, F8

Schematic diagram of the proposed molecular mechanism by which IL6/sIL-6Ralpha upregulates the expression of PTGS2 and the production of PGE2 in immortalized hGL cells. Treatment with IL6 alone does not lead to homodimerization of gp130 and activation of JAK2 tyrosine kinase, whereas the IL6/sIL-6Ralpha complex leads to homodimerization of gp130 on the cell surface, which subsequently transduces a signal that activates intracytoplasmic JAK2. However, the AKT and ERK1/2 signaling pathways are not activated by IL6/sIL-6Ralpha. JAK tyrosine kinase preferentially induces tyrosine phosphorylation of STAT3, which translocates to the nucleus and subsequently leads to the stimulation of PTGS2 expression and an increase in PGE2 production in hGL cells. Furthermore, as the negative feedback inhibitor of the JAK2/STAT3 signaling pathway, SOCS3 is induced by the JAK2/STAT3 signaling pathway, which suppresses the phosphorylation of STAT3 and subsequently affects the expression of PTGS2 and production of PGE2 in hGL cells. gp130, glycoprotein 130; PTGS2, cyclooxygenase enzyme 2.

Automatic matches of the figure's words to Homo sapiens gene names (unchecked): JAK2, IL6, SOCS3, PTGS2
